pasireotide
Rattus norvegicus, Comparative Toxicogenomics Database, MeSH C517782

Pasireotide results in decreased expression of mRNA:
- Smad6, Smad7 (PMID 23137853)

Interactions in context:
- pasireotide inhibits the reaction [FSHB protein results in increased expression of CYP11A1 mRNA] (PMID 23137853)
- pasireotide inhibits the reaction [FSHB protein results in increased expression of CYP19A1 mRNA] (PMID 23137853)
- pasireotide inhibits the reaction [FSHB protein results in increased abundance of Cyclic AMP] (PMID 23137853)
- pasireotide inhibits the reaction [FSHB protein results in increased abundance of Estradiol] (PMID 23137853)
- pasireotide inhibits the reaction [FSHB protein results in increased abundance of Progesterone] (PMID 23137853)
- pasireotide inhibits the reaction [FSHB protein results in increased expression of HSD3B2 mRNA] (PMID 23137853)
- pasireotide inhibits the reaction [FSHB protein results in increased expression of STAR mRNA] (PMID 23137853)
